Ortholog: dolichyl-diphosphooligosaccharide---protein glycosyltransferase subunit DDOST/WBP1
KEGG ortholog K12670
Symbol: DDOST, WBP1

## Reactions catalysed
  Protein asparagine + G00008 <=> Dolichyl diphosphate + G00009 (R05976)

## Pathways
  N-Glycan biosynthesis (map00510)
  Various types of N-glycan biosynthesis (map00513)
  Metabolic pathways (map01100)
  Protein processing in endoplasmic reticulum (map04141)

## Modules
  N-glycosylation by oligosaccharyltransferase (M00072)

## Diseases
  Congenital disorders of glycosylation type I (H00118)

## Functional classification
  Glycosyltransferase reactions [br08203.html] > N-Acetylglucosaminyltransferase reactions

## Genes in model organisms
  Homo sapiens (human): DDOST
  Mus musculus (house mouse): Ddost
  Drosophila melanogaster (fruit fly): Ost48
  Caenorhabditis elegans (nematode): ostb-1
  Saccharomyces cerevisiae (budding yeast): WBP1
  Arabidopsis thaliana (thale cress): DGL1
  Rattus norvegicus (rat): Ddost
  Danio rerio (zebrafish): ddost
  Schizosaccharomyces pombe (fission yeast): wbp1
  Oryza sativa japonica (Japanese rice): OST48

## Cross-references
  GO: 0008250
  TC: 9.B.142.3

## References
  Chavan M et al. Subunits of the translocon interact with components of the oligosaccharyl transferase complex. J Biol Chem 280:22917-24 (2005) doi:10.1074/jbc.M502858200
  Hardt B et al. The oligosaccharyltransferase complex from pig liver: cDNA cloning, expression and functional characterisation. Glycoconj J 17:767-79 (2000) doi:10.1023/a:1010980524785
